Fus (fused in sarcoma)
Mus musculus, PhosphoSitePlus regulatory sites

Protein type: DNA-binding; Nuclear receptor co-regulator; Oncoprotein; RNA splicing; RNA-binding; SUMO LIGASE
UniProt: P56959

Modified sites with a known effect (3):
- Y6 phosphorylation: __MASNDyTQQATQS | function: intracellular localization | note: Induce fibrotic signaling | PMID 32678881
- Y297 phosphorylation: TIESVADyFKQIGII | domain RRM_1 | function: intracellular localization | note: Induce fibrotic signaling | PMID 32678881
- Y518 phosphorylation: QDRRERPy_______ | function: intracellular localization | PMID 37071594
